MNXR163031: MNXR86764

Reaction: alpha,alpha-trehalose = 2 1,4-alpha-D-glucan + H2O
Not balanced or not checked.

The same reaction in each source database:
- BiGG TREY (MNXR86764): Trehalose = 2 1,4-alpha-D-glucan + H2O H2O
